ALD6 (SGD:S000005982)
Organism: Saccharomyces cerevisiae S288C
Type: Gene Ontology causal activity model

Annotated activities:
- ALD6 has aldehyde dehydrogenase [NAD(P)+] activity [direct assay: PMID 9473035]
- ALD6 acts in acetate biosynthetic process [mutant phenotype: PMID 11870853]
- ALD6 acts in NADPH regeneration [genetic interaction: PMID 12584194]
- ALD6 acts in response to salt stress [mutant phenotype: PMID 15146068]
Other statements:
- ALD6 (located in cytosol) [direct assay: PMID 16806052]
- ALD6 (located in mitochondrion) [high throughput direct assay: PMID 24769239]
- aldehyde dehydrogenase [NAD(P)+] activity